MNXR200370: reaction in the MetaNetX namespace

Reaction: an L-prolyl-[tRNAPro] (MNXM167416) + AMP (MNXM728294) = (L-Prolyl)adenylate (MNXM814648) + a tRNAPro (MNXM90667)
Not balanced or not checked.
Compounds:
- an L-prolyl-[tRNAPro] (MNXM167416; metacycM:Charged-PRO-tRNAs), C33H42N12O22P3*, charge -2, SMILES [*]OP(=O)([O-])OC[C@H]1O[C@@H](N2C=CC(N)=NC2=O)[C@H](O)[C@@H]1OP(=O)([O-])OC[C@H]1O[C@@H](N2C=CC(N)=NC2=O)[C@H](O)[C@@H]1OP(=O)([O-])OC[C@H]1O[C@@H](N2C=NC3=C(N)N=CN=C32)[C@H](OC(=O)[C@@H]2CCC[NH2+]2)[C@@H]1O
- AMP (MNXM728294; chebi:456215), C10H12N5O7P, charge -2, SMILES NC1=NC=NC2=C1N=CN2[C@@H]1O[C@H](COP(=O)([O-])[O-])[C@@H](O)[C@H]1O
- (L-Prolyl)adenylate (MNXM814648; keggC:C20656), C15H21N6O8P, charge 0, SMILES NC1=NC=NC2=C1N=CN2[C@@H]1O[C@H](COP(=O)(O)OC(=O)[C@@H]2CCCN2)[C@@H](O)[C@H]1O
- a tRNAPro (MNXM90667; metacycM:PRO-tRNAs), C28H34N11O21P3*, charge -3, SMILES [*]OP(=O)([O-])OC[C@H]1O[C@@H](N2C=CC(N)=NC2=O)[C@H](O)[C@@H]1OP(=O)([O-])OC[C@H]1O[C@@H](N2C=CC(N)=NC2=O)[C@H](O)[C@@H]1OP(=O)([O-])OC[C@H]1O[C@@H](N2C=NC3=C(N)N=CN=C32)[C@H](O)[C@@H]1O

The same reaction in each source database:
- MetaCyc RXN-23899: (L-prolyl)adenylate + a tRNAPro => an L-prolyl-[tRNAPro] + AMP + H+
